MNXR190710: Aerobactin secretion (to periplasm)

Reaction: PMF (MNXM01) [side 1] + aerobactin (MNXM1101938) [side 2] = PMF (MNXM01) [side 2] + aerobactin (MNXM1101938) [side 1]
Mass and charge balanced. Transport between compartments.

The same reaction in each source database:
- BiGG ARBTNtpp (Aerobactin secretion (to periplasm)): H+ [cytosol] + Aerobactin minus Fe3 [periplasm] = Aerobactin minus Fe3 [cytosol] + H+ [periplasm]
- ModelSEED rxn08150 (aerobactin secretion (to periplasm); ARBTNtpp; aerobactin secretion): H+ [outside] + aerobactin minus Fe3 [inside] = H+ [inside] + aerobactin minus Fe3 [outside]
